iEKO11_1354: Tryptophan metabolism
Organism: Escherichia coli KO11FL
1 reaction and 1 gene.

- 2-Oxoglutarate + L-Tryptophan <=> L-Glutamate + Indolepyruvate C11H8NO3 in the cytosol. Tryptophan transaminase (EC 2.6.1.27), encoded by EKO11_4267. Rhea 14095, 14094; KEGG R00684; MetaNetX MNXR104947.